A drug

[Properties]
* Formula: C20H26N4O5S
* Exact mass: 434.1624
* Mol weight: 434.51

[Efficacy]
* Anti-ulcerative, H2 receptor antagonist

[Targets]
* HRH2

[Pathways of the targets]
* Calcium signaling pathway (hsa04020)
* Neuroactive ligand-receptor interaction (hsa04080)
* Gastric acid secretion (hsa04971)

[Interactions]
* Drug interaction

[Class]
* Gastrointestinal agent
* DG01975  Agents for peptic ulcer
* DG01481  Histamine receptor H2 antagonist

This drug is Niperotidine (INN).
KEGG drug D07072

[Classification]
* Anatomical Therapeutic Chemical (ATC) classification > A ALIMENTARY TRACT AND METABOLISM > A02 DRUGS FOR ACID RELATED DISORDERS > A02B DRUGS FOR PEPTIC ULCER AND GASTRO-OESOPHAGEAL REFLUX DISEASE (GORD) > A02BA H2-receptor antagonists > A02BA05 Niperotidine
* Drug groups > Gastrointestinal agent > DG01975  Agents for peptic ulcer > DG01481  Histamine receptor H2 antagonist
* Target-based classification of drugs > G Protein-coupled receptors > Rhodopsin family > Histamine > HRH2

[Comment]
* ATC code: A02BA05

[Cross-references]
* CAS: 84845-75-0
* PubChem: 51091414
* LigandBox: D07072
* NIKKAJI: J309.506A
